Pathway figure: MiR-30d- MYPT1-cJUN pathway
Paper: MicroRNA-30d promotes angiogenesis and tumor growth via MYPT1/c-JUN/VEGFA pathway and predicts aggressive outcome in prostate cancer. Zhuo-yuan Lin, et al. Mol Cancer. 2017;16:48. PMC5327510, Fig. 6
Possible Homo sapiens genes, matched automatically to the figure's text: JUN, PPP1R12A, FOSL2, VEGFA, JUNB, FOSB, JUND, FOS, FOSL1

Caption: Schematic diagram of the miR-30d- MYPT1-cJUN pathway
